Regulator: ZBTB44 (zinc finger and BTB domain containing 44)
Species: Homo sapiens
Database: CollecTRI2
Regulator class: DNA-binding transcription factor
Content: signed links from curated resources and from text mining of abstracts (ExTRI2); counts in brackets are statements of an increase or a decrease

Targets with no sign in the literature, given a positive sign by the database's default rules (1):
- CDKN2A (cyclin dependent kinase inhibitor 2A): HTRI; PMID 19340300
